MNXR110077: 4-galactosyl-N-acetylglucosaminide 3-alpha-L-fucosyltransferase

Reaction: GDP (MNXM1103287) + G00085 (MNXM9269) = GDP-L-fucose (MNXM731357) + G00084 (MNXM9274)
Not balanced or not checked.
EC numbers: 2.4.1.-; 2.4.1.152 (4-galactosyl-N-acetylglucosaminide 3-alpha-L-fucosyltransferase); 2.4.1.65 (3-galactosyl-N-acetylglucosaminide 4-alpha-L-fucosyltransferase)

The same reaction in each source database:
- KEGG R06222: GDP-L-fucose + G00084 <=> GDP + G00085
